SBML model, repository KevinJChen/cellcollective: Influenza A Virus Replication Cycle (part 1 of 4)

Publication: PMID 23081726

The replication and life cycle of the influenza virus is governed by an intricate network of intracellular regulatory events during infection, including interactions with an even more complex system of biochemical interactions of the host cell. Computational modeling and systems biology have been successfully employed to further the understanding of various biological systems, however, computational studies of the complexity of intracellular interactions during influenza infection is lacking. In this work, we present the first large-scale dynamical model of the infection and replication cycle of influenza, as well as some of its interactions with the host's signaling machinery. Specifically, we focus on and visualize the dynamics of the internalization and endocytosis of the virus, replication and translation of its genomic components, as well as the assembly of progeny virions. Simulations and analyses of the models dynamics qualitatively reproduced numerous biological phenomena discovered in the laboratory. Finally, comparisons of the dynamics of existing and proposed drugs, our results suggest that a drug targeting PB1:PA would be more efficient than existing Amantadin/Rimantaine or Zanamivir/Oseltamivir.

Compartments: extracellular; cytosol

Species
- Methyl_Beta_Cyclodextrin [extracellular]: symbol S_7; fixed. Methyl Beta Cyclodextrin (MCD) is a potent lipid microdomain disrupting agent and cholesterol depleting agent [1]. This is an external node and activation must be user specified (ie: amount of MCD added to cells).
- U0126 [extracellular]: symbol S_28; fixed
- Viral_Dose [extracellular]: symbol S_52; fixed. Viral_Dose represents the amount of intact influenza A virus particles being introduced into a population of epithelial cells.
- HA_SialicAcid_Affinity [extracellular]: symbol S_61; fixed. This is an external node and must be user specified. 'HA_SialicAcid_Affinity' represents the binding ability of cleaved hemagglutinin to its receptor Sialic Acid.
- PB1_PA_Interface_Inhibitor [extracellular]: symbol S_65; fixed. The PB1:PA binding site can be blocked by using peptides that block the binding interface [1], [2].
- Bisindolylmaleimide_I [extracellular]: symbol S_66; fixed. Bisindolylmaleimide I, highly specific PKC inhibitor of all isoforms. Prevented replication when added during infection, not affect after 2 hours. Virus entry into cell, not receptor binding, inhibited.
- Neuraminidase_inhibitor [extracellular]: symbol S_100; fixed. nullnull
- RTK_Inhibitor [extracellular]: symbol S_103; fixed. 'RTK_Inhibitor' is a generic term for the many types of inhibitors of receptor tyrosine kinase signalling. This is an external node and activation must be user specified (ie: amount of inhibitor added to cells).
- M2_inhibitor [extracellular]: symbol S_108; fixed
- PB1_Inhibitor [extracellular]: symbol S_111; fixed
- Wortmannin [extracellular]: symbol S_122; fixed. Wortmannin (PubChem ID 24278777) is a potent and specific PI3K inhibitor [1]. This is an external node and activation must be user specified (ie: amount of wortmannin added).
- NS2_CellularFactor [cytosol]: symbol S_1; initial 0; levels 0-1. A cellular factor for NS2 (NEP; also known as Nuclear Export Protein) is involved in the nuclear export of vRNPs regulated by ERK [1].
- par_vRNP_PB1_cyto [cytosol]: symbol S_2; initial 0; levels 0-1. After endocytosis, viral ribonucleoprotein (vRNP) for each gene segment is released into the cytoplasm [1]. This vRNP is from the parental (incoming) influenza A virus. The influenza A genome consists of eight distinct RNA gene segments [2]. The three largest gene segments code for a heterotrimeric polymerase complex of basic (PB1 and PB2) and acidic (PA) subunits. Fourth, fifth, and sixth gene segments code for HA, NP, and NA, respectively.
- Raf [cytosol]: symbol S_3; initial 0; levels 0-1. Zinc fingers and homeoboxes 2 [Homosapiens (human)] Uniprot ID: P04049
- NA_LipidRafts [cytosol]: symbol S_4; initial 0; levels 0-1. HA associates with lipid rafts in the absence of other viral proteins whereas NA associated within the cluster of HA-Lipid Rafts; M2 does not concentrate within lipid raft domains (Leser & Lamb,
- pro_vRNP_M_M1_nuc [cytosol]: symbol S_5; initial 0; levels 0-1. Progeny vRNP is formed in the nucleus. The progeny vRNP consists of NP, PB1, PB2, PA, and vRNA. The vRNP then leaves the nucleus [1].
- PKC [cytosol]: symbol S_6; initial 0; levels 0-1. The protein kinase c family consists of 15 isozymes in humans [49]. Protein Kinase C alpha Uniprot ID: P17252 Gene Name: PRKCA Gene ID:5578
- NS1_cyto [cytosol]: symbol S_8; initial 0; levels 0-1. Newly synthesized hemagglutinin in the cellular cytoplasm.
- temp_vRNP_HA_nuc [cytosol]: symbol S_9; initial 0; levels 0-1. Template vRNP is responsible for transcription/replication. Incoming (as well as newly synthesized) vRNPs can serve as the template vRNP. Transcription and replication of RNA take place in the nucleus [4] at fixed sites [3]. Both transcription and replication is driven by the heterotrimeric RNA-dependent RNA polymerase complex of proteins PA, PB1, and PB2 [5]. Absence of any subunit were completely negative for mRNA or cRNA accumulation indicating a requirement of all three subunits for efficient transcription and replication [6]. PB1 is the catalytically active polymerase that synthes
- pro_vRNP_NA_M1_cyto [cytosol]: symbol S_10; initial 0; levels 0-1. Progeny vRNP are exported into the cytoplasm after being formed in the nucleus [1], [4]. This is mediated by NS2 and an NS2 cellular factor regulated by ERK [2].[3].
- pro_vRNP_NP_M1_nuc [cytosol]: symbol S_11; initial 0; levels 0-1. Progeny vRNP is formed in the nucleus. The progeny vRNP consists of NP, PB1, PB2, PA, and vRNA. The vRNP then leaves the nucleus [1].
- PB2_nuc [cytosol]: symbol S_12; initial 0; levels 0-1. PB2 forms one of the subunits of the heterotrimeric polymerase. PB2 is responsible for RNA transcription and posses cap binding [1]. N-terminal of PB2 plays a role in viral RNA replication as well [2],
- PB1_cyto [cytosol]: symbol S_13; initial 0; levels 0-1. Newly synthesized hemagglutinin in the cellular cytoplasm.
- par_vRNP_NP_cyto [cytosol]: symbol S_14; initial 0; levels 0-1. After endocytosis, viral ribonucleoprotein (vRNP) for each gene segment is released into the cytoplasm [1]. This vRNP is from the parental (incoming) influenza A virus. The influenza A genome consists of eight distinct RNA gene segments [2]. The three largest gene segments code for a heterotrimeric polymerase complex of basic (PB1 and PB2) and acidic (PA) subunits. Fourth, fifth, and sixth gene segments code for HA, NP, and NA, respectively.
- mRNA_PB1_nuc [cytosol]: symbol S_15; initial 0; levels 0-1. Once within the nucleus, the RNA dependent polymerase begins both transcription and replication trough mRNA and cRNA formation, respectively. For further information see [1]. Viral mRNA is capped and polyadenylated (contains methylated 5’ guanosine residue and polyadenylic acid at 3’ end, respectively).
- M1_nuc [cytosol]: symbol S_16; initial 0; levels 0-1. M1 from the cytoplasm enter the nucleus. M1 appears to play a role in the binding of progeny vRNA with NP in the nucleus to form nucleocapsids. Both M1 and NP bind to ssRNA (vRNA) but at different stoichiometric values: 1NP:20 nucleotides versus 1M1:200 nucleotides; M1:vRNA complexes are more stable. M1 may serve as a switch mechanism from replication to assembly – at low vRNA concentrations M1:M1 aggregation is favored, at high vRNA concentrat
- vRNA_M_M1 [cytosol]: symbol S_17; initial 0; levels 0-1. M1 appears to play a role in the binding of progeny vRNA with NP in the nucleus to form nucleocapsids. Both M1
- mRNA_NS2_nuc [cytosol]: symbol S_18; initial 0; levels 0-1. Influenza virus genome segment 8 is transcribed into two separate mRNAs that code for two polypeptides, NS1 and NS2 [1],[2]. Once within the nucleus, the RNA dependent polymerase begins both transcription and replication trough mRNA and cRNA formation, respectively. For further information see [3]. Viral mRNA is capped and polyadenylated (contains methylated 5’ guanosine residue and polyadenylic acid at 3’ end, respectively).
- mRNA_PB1_cyto [cytosol]: symbol S_19; initial 0; levels 0-1. HA mRNA localized in cytoplasm. Export of viral mRNA is thought to be mediated by hnRNP proteins that function as nuclear export signals NES. hnRNP NESs can be overridden by nuclear retention signals NRSs. Nuclear export of cellular mRNA but not viral mRNA is selectively inhibited thought the NS1 protein; not much is known about the mechanism of nuclear export of viral mRNA and hence not emphasized in the model [1].
- mRNA_PB2_nuc [cytosol]: symbol S_20; initial 0; levels 0-1. Once within the nucleus, the RNA dependent polymerase begins both transcription and replication trough mRNA and cRNA formation, respectively. For further information see [1]. Viral mRNA is capped and polyadenylated (contains methylated 5’ guanosine residue and polyadenylic acid at 3’ end, respectively).
- vRNA_PB1_M1 [cytosol]: symbol S_21; initial 0; levels 0-1. M1 appears to play a role in the binding of progeny vRNA with NP in the nucleus to form nucleocapsids. Both M1
- pro_vRNP_NA_M1_nuc [cytosol]: symbol S_22; initial 0; levels 0-1. Progeny vRNP is formed in the nucleus. The progeny vRNP consists of NP, PB1, PB2, PA, and vRNA. The vRNP then leaves the nucleus [1].
- PIP2 [cytosol]: symbol S_23; initial 0; levels 0-1
- pro_vRNP_HA_M1_nuc [cytosol]: symbol S_24; initial 0; levels 0-1. Progeny vRNP is formed in the nucleus. The progeny vRNP consists of NP, PB1, PB2, PA, and vRNA. The vRNP then leaves the nucleus [1].
- pro_vRNP_NP_M1_cyto [cytosol]: symbol S_25; initial 0; levels 0-1. Progeny vRNP are exported into the cytoplasm after being formed in the nucleus [1], [4]. This is mediated by NS2 and an NS2 cellular factor regulated by ERK [2].[3].
- mRNA_M2_cyto [cytosol]: symbol S_26; initial 0; levels 0-1. HA mRNA localized in cytoplasm. Export of viral mRNA is thought to be mediated by hnRNP proteins that function as nuclear export signals NES. hnRNP NESs can be overridden by nuclear retention signals NRSs. Nuclear export of cellular mRNA but not viral mRNA is selectively inhibited thought the NS1 protein; not much is known about the mechanism of nuclear export of viral mRNA and hence not emphasized in the model [1].
- mRNA_PB2_cyto [cytosol]: symbol S_27; initial 0; levels 0-1. HA mRNA localized in cytoplasm. Export of viral mRNA is thought to be mediated by hnRNP proteins that function as nuclear export signals NES. hnRNP NESs can be overridden by nuclear retention signals NRSs. Nuclear export of cellular mRNA but not viral mRNA is selectively inhibited thought the NS1 protein; not much is known about the mechanism of nuclear export of viral mRNA and hence not emphasized in the model [1].
- cRNP_NP [cytosol]: symbol S_29; initial 0; levels 0-1. cRNP is the ribonucleoprotein encapsulating the complementary viral RNA. The ribonucleoprotein consists of the heterotrimeric polymerase subunit consisting of PB1, PB2, and PA. Stabilization of replication is stabilized by an intermediate cRNP [1]. The negative sense vRNA is copied to positive sense c
- vRNA_NA [cytosol]: symbol S_30; initial 0; levels 0-1. Influenza is a negative sense RNA virus and thus requires an intermediate positive sense complementary RNA strand (cRNA) before replicating its genome [1],
- vRNA_HA_M1 [cytosol]: symbol S_31; initial 0; levels 0-1. M1 appears to play a role in the binding of progeny vRNA with NP in the nucleus to form nucleocapsids. Both M1 and NP bind to ssRNA (vRNA) but at different stoichiometric values: 1NP:2
- vRNA_NP_M1 [cytosol]: symbol S_32; initial 0; levels 0-1. M1 appears to play a role in the binding of progeny vRNA with NP in the nucleus to form nucleocapsids. Both M1
- IVA_ME [cytosol]: symbol S_33; initial 0; levels 0-1. The EE proceed to form an intermediate maturing endosome (ME) and subsequent late endosome (LE), Rab5/ESCRT and Rab5/Rab7/LAMP-1 respectively.
- IVA_HA1_HA2 [cytosol]: symbol S_34; initial 0; levels 0-1. Hemagglutinin (HA) is in despicable for the influenza life cycle as it mediates both receptor binding and membrane fusion [3,5]. Mature HA exists as a single-chain precursor HA0 [3,5]. Precursor HA0 which is not able to mediate membrane fusion must be cleaved into HA1 (receptor binding) and HA2 (membrane fusion) by host protease [1,2].
- IVA_EE [cytosol]: symbol S_35; initial 0; levels 0-1.
- cRNP_NA [cytosol]: symbol S_36; initial 0; levels 0-1. cRNP is the ribonucleoprotein encapsulating the complementary viral RNA. The ribonucleoprotein consists of the heterotrimeric polymerase subunit consisting of PB1, PB2, and PA. Stabilization of replication is stabilized by an intermediate cRNP [1]. The negative sense vRNA is copied to positive sense c
- ERK [cytosol]: symbol S_37; initial 0; levels 0-1. mitogen-activated protein kinase Mitogen-activated protein kinase 1 UniProt ID: P28482
- mRNA_M2_nuc [cytosol]: symbol S_38; initial 0; levels 0-1. Once within the nucleus, the RNA dependent polymerase begins both transcription and replication trough mRNA and cRNA formation, respectively. For further information see [1]. Viral mRNA is capped and polyadenylated (contains methylated 5’ guanosine residue and polyadenylic acid at 3’ end, respectively).
- vRNA_PB2_M1 [cytosol]: symbol S_39; initial 0; levels 0-1. M1 appears to play a role in the binding of progeny vRNA with NP in the nucleus to form nucleocapsids. Both M1
- pro_vRNP_HA_M1_cyto [cytosol]: symbol S_40; initial 0; levels 0-1. Progeny vRNP are exported into the cytoplasm after being formed in the nucleus [1], [4]. This is mediated by NS2 and an NS2 cellular factor regulated by ERK [2].[3].
- HA_LipidRafts [cytosol]: symbol S_41; initial 0; levels 0-1. Influenza utilizes lipid raft domains for both assembly and budding. Raft-associated proteins such as HA form a viral ‘budozone’ (Schmitt & Lamb, 2005).
- vRNA_NP [cytosol]: symbol S_42; initial 0; levels 0-1. Influenza is a negative sense RNA virus and thus requires an intermediate positive sense complementary RNA strand (cRNA) before replicating its genome [1],
- par_vRNP_HA_cyto [cytosol]: symbol S_43; initial 0; levels 0-1. After endocytosis, viral ribonucleoprotein (vRNP) for each gene segment is released into the cytoplasm [1]. This vRNP is from the parental (incoming) influenza A virus. The influenza A genome consists of eight distinct RNA gene segments [2]. The three largest gene segments code for a heterotrimeric polymerase complex of basic (PB1 and PB2) and acidic (PA) subunits. Fourth, fifth, and sixth gene segments code for HA, NP, and NA, respectively. The seventh segment codes for the collinear transcript M1 mRNA and M2 from spliced mRNA. The eight segments codes for NS1 an
- cRNP_PA [cytosol]: symbol S_44; initial 0; levels 0-1. cRNP is the ribonucleoprotein encapsulating the complementary viral RNA. The ribonucleoprotein consists of the heterotrimeric polymerase subunit consisting of PB1, PB2, and PA. Stabilization of replication is stabilized by an intermediate cRNP [1]. The negative sense vRNA is copied to positive sense c
- vRNA_PA_M1 [cytosol]: symbol S_45; initial 0; levels 0-1. M1 appears to play a role in the binding of progeny vRNA with NP in the nucleus to form nucleocapsids. Both M1
- par_vRNP_M_cyto [cytosol]: symbol S_46; initial 0; levels 0-1. After endocytosis, viral ribonucleoprotein (vRNP) for each gene segment is released into the cytoplasm [1]. This vRNP is from the parental (incoming) influenza A virus. The influenza A genome consists of eight distinct RNA gene segments [2]. The three largest gene segments code for a heterotrimeric polymerase complex of basic (PB1 and PB2) and acidic (PA) subunits. Fourth, fifth, and sixth gene segments code for HA, NP, and NA, respectively.
- NP_cyto [cytosol]: symbol S_47; initial 0; levels 0-1. mRNA is translated in the cytoplasm by host ribosomes.
- PI3K [cytosol]: symbol S_48; initial 0; levels 0-1. phosphoinositide-3-kinase catalytic, alpha polypeptide (PIK3CA) UniProt Accession ID: P42336 catalytic, beta polypeptide (PIK3CB) UniProt Accessio
- cRNA_PA [cytosol]: symbol S_49; initial 0; levels 0-1. Once within the nucleus, the RNA dependent polymerase (temp_vRNP) begins both transcription and replication trough mRNA and cRNA formation, respectively. cRNA is quickly degraded by host proteases unless stabilized by the polymerase subunit and NP [1].
- temp_vRNP_PB1_nuc [cytosol]: symbol S_50; initial 0; levels 0-1. Template vRNP is responsible for transcription/replication. Incoming (as well as newly synthesized) vRNPs can serve as the template vRNP. Transcription and replication of RNA take place in the nucleus [4] at fixed sites [3]. Both transcription and replication is driven by the heterotrimeric RNA-dependent RNA polymerase complex of proteins PA, PB1, and PB2 [5]. Absence of any subunit were completely negative for mRNA or cRNA accumulation indicating a requirement of all three subunits for
- pro_vRNP_NS_M1_nuc [cytosol]: symbol S_51; initial 0; levels 0-1. Progeny vRNP is formed in the nucleus. The progeny vRNP consists of NP, PB1, PB2, PA, and vRNA. The vRNP then leaves the nucleus [1].
- pro_vRNP_PB2_M1_nuc [cytosol]: symbol S_53; initial 0; levels 0-1. Progeny vRNP is formed in the nucleus. The progeny vRNP consists of NP, PB1, PB2, PA, and vRNA. The vRNP then leaves the nucleus [1].